MNXR200579: reaction in the MetaNetX namespace

Reaction: L-threonine (MNXM142) + a tRNAVal (MNXM90885) = an L-threonyl-[tRNAVal] (MNXM1563144) + H2O (WATER)
Not balanced or not checked.
Compounds:
- L-threonine (MNXM142; chebi:57926), C4H9NO3, charge 0, SMILES C[C@@H](O)[C@H]([NH3+])C(=O)[O-]
- a tRNAVal (MNXM90885; metacycM:VAL-tRNAs), C28H34N11O21P3*, charge -3, SMILES [*]OP(=O)([O-])OC[C@H]1O[C@@H](N2C=CC(N)=NC2=O)[C@H](O)[C@@H]1OP(=O)([O-])OC[C@H]1O[C@@H](N2C=CC(N)=NC2=O)[C@H](O)[C@@H]1OP(=O)([O-])OC[C@H]1O[C@@H](N2C=NC3=C(N)N=CN=C32)[C@H](O)[C@@H]1O
- an L-threonyl-[tRNAVal] (MNXM1563144; metacycM:Thr-charged-Val-tRNAs), C32H42N12O23P3*, charge -2, SMILES [*]OP(=O)([O-])OC[C@H]1O[C@@H](N2C=CC(N)=NC2=O)[C@H](O)[C@@H]1OP(=O)([O-])OC[C@H]1O[C@@H](N2C=CC(N)=NC2=O)[C@H](O)[C@@H]1OP(=O)([O-])OC[C@H]1O[C@@H](N2C=NC3=C(N)N=CN=C32)[C@H](OC(=O)[C@@H]([NH3+])[C@@H](C)O)[C@@H]1O
- H2O (WATER; mnx:WATER), H2O, charge 0, SMILES [H]O[H]
EC numbers: 3.1.1

The same reaction in each source database:
- MetaCyc RXN0-7430: an L-threonyl-[tRNAVal] + H2O => a tRNAVal + L-threonine + H+
